hsa-miR-593-5p
Homo sapiens, DIANA-TarBase

Experimentally supported targets (103):
GSTO1 ESYT1 BZW1 ZFP36L1 NFIC TRNT1 SGK1 CD164 GREM1 MAPK1 RALB SERINC3 SEPTIN2 ETFDH CHD4 CYBRD1 UBE4A MAP4K3 GART SEC16A ARCN1 TBL1XR1 WDR6 TPP1 YOD1
AHNAK STARD7 GNL2 ASAP2 ATL3 SDC3 MICALL1 DOCK10 TFRC NACC2 HGSNAT ZEB2 ASB1 RRM2 RABL3 SON PEX13 TRIB2 ACTR3 SP1 HDAC7 DMRT2 IGF2R WNT5A PHLDA1
ARID1B IST1 SMARCAD1 PAFAH1B2 CLTC UBE2G1 IQGAP1 DAZAP2 SRSF1 CDCP1 HDAC1 PALLD TNIP1 FYTTD1 NAA60 MRPS27 ENSG00000255103 NRG1 ELMO2 SHISA3 TRIP12 AP2A1 TMF1 MLF2 NUP188
KLHL18 ADSS2 CTNNB1 PCLAF ARPC4 APOL6 BRD4 TNRC6A CNOT12 KDELR2 SNIP1 CCBE1 ARL6IP6 FAR1 SMAD7 PLEC RBL2 DYNC1H1 INTS10 DRAM1 STAU1 EIF4G1 TRAPPC3 ZNF22 HPCAL1
ICAM1 TRAM2 ATXN1L
